Organism: Candida glabrata (strain ATCC 2001 / BCRC 20586 / JCM 3761 / NBRC 0622 / NRRL Y-65 / CBS 138) (Yeast) (Nakaseomyces glabratus)

Sub-pathway: myo-inositol from D-glucose 6-phosphate
Step 1 of 2: Inositol-3-phosphate synthase, gene INO1 (CAGL0I06050g), UniProt Q6FQI1, EC 5.5.1.4
  D-glucose 6-phosphate = 1D-myo-inositol 3-phosphate [RHEA:10716]
  Cofactors: NAD(+)
  Location: Cytoplasm

Pathway: myo-inositol biosynthesis (polyol metabolism) in Candida glabrata (strain ATCC 2001 / BCRC 20586 / JCM 3761 / NBRC 0622 / NRRL Y-65 / CBS 138) (Yeast) (Nakaseomyces glabratus).
